Reaction catalysed:
- 2-deoxy-D-ribose + ATP = 2-deoxy-D-ribose 5-phosphate + ADP + H(+)
Rhea reactions: 2-deoxy-D-ribose + ATP = 2-deoxy-D-ribose 5-phosphate + ADP + H(+) (RHEA:30871)
Cofactors recorded on its proteins: Mg(2+) (2)

Swiss-Prot proteins (5 in 5 organisms):
- Bacillus subtilis (strain 168): ccrZ (C0SPC1)
- Salmonella typhi: deoK (P0DX97)
- Salmonella typhimurium (strain LT2 / SGSC1412 / ATCC 700720): deoK (Q7CPF5)
- Streptococcus pneumoniae (strain ATCC BAA-255 / R6): ccrZ (Q8DQV8)
- Streptococcus pneumoniae serotype 2 (strain D39 / NCTC 7466): ccrZ (A0A0H2ZQL5)

This is EC 2.7.1.229, deoxyribokinase.
Class: Transferases (EC 2.-.-.-) > Transferring phosphorus-containing groups (EC 2.7.-.-) > Phosphotransferases with an alcohol group as acceptor (EC 2.7.1.-)
Comments:
- The enzyme, characterized from bacteria, is much more active with 2-deoxy-D-ribose than with D-ribose. cf. EC 2.7.1.15.
